Reaction: NADH + Protein N6-(lipoyl)lysine = [Protein]-N6-[(R)-dihydrolipoyl]-L-lysine + NAD(+)
Not balanced or not checked.
Compounds:
- NADH (MNXM10; chebi:57945), C21H27N7O14P2, charge -2, SMILES NC(=O)C1=CN([C@@H]2O[C@H](COP(=O)([O-])OP(=O)([O-])OC[C@H]3O[C@@H](N4C=NC5=C4N=CN=C5N)[C@H](O)[C@@H]3O)[C@@H](O)[C@H]2O)C=CC1
- Protein N6-(lipoyl)lysine (MNXM741251; keggC:C16237), C8H14NOS2*, charge 0, SMILES [*]NC(=O)CCCC[C@@H]1CCSS1
- [Protein]-N6-[(R)-dihydrolipoyl]-L-lysine (MNXM731217; keggC:C16832), C8H16NOS2*, charge 0, SMILES [*]NC(=O)CCCC[C@@H](S)CCS
- NAD(+) (MNXM8; chebi:57540), C21H26N7O14P2, charge -1, SMILES NC(=O)C1=CC=C[N+]([C@@H]2O[C@H](COP(=O)([O-])OP(=O)([O-])OC[C@H]3O[C@@H](N4C=NC5=C4N=CN=C5N)[C@H](O)[C@@H]3O)[C@@H](O)[C@H]2O)=C1

The same reaction in each source database:
- KEGG: [Protein]-N6-[(R)-dihydrolipoyl]-L-lysine + NAD+ <=> Protein N6-(lipoyl)lysine + NADH + H+

Names: protein N6-(dihydrolipoyl)lysine:NAD+ oxidoreductase; dihydrolipoyl dehydrogenase
EC numbers: 1.8.1.4 (dihydrolipoyl dehydrogenase)
Source identifiers: KEGG R08550
MetaNetX MNXR150329
